CDC12 (SGD:S000001149)
GO-CAM causal activity model. Organism: Saccharomyces cerevisiae S288C.

Annotated activities:
- CDC12 has GTP binding [direct assay: PMID 14597621]
- CDC12 has GTPase activity [direct assay: PMID 14993234]
- CDC12 has membrane curvature sensor activity [direct assay: PMID 30659102]
- CDC12 has molecular adaptor activity [mutant phenotype: PMID 9442111]
- CDC12 acts in septin ring assembly [direct assay, mutant phenotype: PMID 12636916, PMID 14993234]
- CDC12 acts in mitotic cytokinesis [mutant phenotype: PMID 4950437]
- CDC12 acts in maintenance of cell polarity [mutant phenotype: PMID 10882120]
- CDC12 acts in mitotic actomyosin contractile ring assembly [mutant phenotype: PMID 9864366]
- CDC12 acts in positive regulation of protein phosphorylation [direct assay: PMID 14527412]
- CDC12 has phosphatidylinositol-4-phosphate binding [direct assay: PMID 12665577]
- CDC12 has phosphatidylinositol-5-phosphate binding [direct assay: PMID 12665577]
- CDC12 has structural constituent of cytoskeleton [direct assay: PMID 18550837, PMID 22144691, PMID 29321251]
Other statements:
- CDC12 (located in cellular bud neck septin ring) [direct assay: PMID 3316985]
- CDC12 (located in cellular bud neck) [high throughput direct assay: PMID 26928762]
- CDC12 (located in cellular bud scar) [direct assay: PMID 23345395]
- CDC12 (located in cytoplasm) [high throughput direct assay: PMID 11914276]
- CDC12 (located in mating projection) [direct assay: PMID 18552279]
- CDC12 (located in prospore membrane) [high throughput direct assay: PMID 24390141]
- CDC12 (located in septin filament array) [direct assay: PMID 15282341]
- CDC12 (part of septin complex) [direct assay: PMID 18550837]
- CDC12 (part of septin complex) [physical interaction: PMID 9813094]